Curated chemical-gene interactions, Comparative Toxicogenomics Database
Organism: Mus musculus

Effects on cell and tissue processes:
- [Cisplatin affects carnosine metabolic process] which results in increased abundance of the compound, in Serum (PMID 36100043)
- [Doxorubicin affects carnosine metabolic process] which results in decreased abundance of the compound, in Serum (PMID 36100043)
- [Doxorubicin affects carnosine metabolic process] which results in decreased abundance of the compound, in Heart (PMID 36100043)

Compound: N-acetylcarnosine (MeSH C033681)
